(2E,9Z)-hexadecenoyl-CoA (cpd32036) in ModelSEED biochemistry

formula C37H58N7O17P3S, charge -4, mass 997.883; SMILES CCCCCC/C=C\CCCCC/C=C/C(=O)SCCNC(=O)CCNC(=O)[C@H](O)C(C)(C)COP(=O)([O-])OP(=O)([O-])OC[C@H]1O[C@@H](n2cnc3c(N)ncnc32)[C@H](O)[C@@H]1OP(=O)([O-])[O-]; InChIKey BEQWCBBSKHMRCA-HENMZMGOSA-J

Synonyms: (2E,9Z)-hexadecadienoyl-CoA; (2E,9Z)-hexadecadienoyl-coenzyme A(4-); 16:2-delta2,delta9-CoA; 2-trans,9-cis-hexadecenoyl-CoA; 3'-phosphonatoadenosine 5'-{3-[(3R)-4-({3-[(2-{[(2E,9Z)-hexadeca-2,9-dienoyl]sulfanyl}ethyl)amino]-3-oxopropyl}amino)-3-hydroxy-2,2-dimethyl-4-oxobutyl] diphosphate}

MetaCyc CPD-19162; ChEBI 77549

Formed in:
- 16:1-delta9-CoA + ETF-Oxidized <=> ETF-Reduced + (2E,9Z)-hexadecenoyl-CoA (rxn42884)
- H+ + 16:1-delta9-CoA + oxidized [electron-transfer flavoprotein] <=> Reduced electron-transferring flavoprotein + (2E,9Z)-hexadecenoyl-CoA (rxn52440)
Consumed in:
- H2O + (2E,9Z)-hexadecenoyl-CoA <=> (S)-3-hydroxy-(9Z)-hexadecenoyl-CoA (rxn45642)
- FADH2 + (2E,9Z)-hexadecenoyl-CoA => FAD + 16:1-delta9-CoA (rxn51264)